Relations of Homo sapiens NEK11 in Comparative Toxicogenomics Database, through Pathway Commons
Gene-to-gene relations here were derived automatically, often by joining two papers through a shared chemical. They need not mean that one gene acts on the other.

NEK11 has its expression controlled by TGFB1 [PMID 30165855].
NEK11 is affected by 17beta-estradiol [PMID 30165855, 31614463]; CGP 52608 [PMID 28238834]; acrylamide [PMID 32763439]; aflatoxin B1 [PMID 27153756]; aristolochic acid A [PMID 33212167]; benzo[a]pyrene [PMID 21871943]; bisphenol A [PMID 31601247]; butanal [PMID 26079696]; cisplatin [PMID 27392435]; fulvestrant [PMID 31601247]; paracetamol [PMID 29067470, 33387578]; pentanal [PMID 26079696]; potassium chromate [PMID 22714537]; urethane [PMID 28818685]; valproic acid [PMID 29154799].
NEK11 is in a complex with RORA.